A biochemical reaction

Equation
(-)-Vestitone + NADPH + H+ <=> 7,2'-Dihydroxy-4'-methoxy-isoflavanol + NADP+

Compounds
- NADPH (C00005, C21H30N7O17P3)
- NADP+ (C00006, C21H29N7O17P3)
- H+ (C00080, H)
- (-)-Vestitone (C00786, C16H14O5)
- 7,2'-Dihydroxy-4'-methoxy-isoflavanol (C16187, C16H16O5)

Substrate-product pairs
- NADPH / NADP+ (RC00001)
- (-)-Vestitone / 7,2'-Dihydroxy-4'-methoxy-isoflavanol (RC00235)

Pathways
- Isoflavonoid biosynthesis (map00943)
- Metabolic pathways (map01100)
- Biosynthesis of secondary metabolites (map01110)

Modules
- Pterocarpan biosynthesis, daidzein => medicarpin (M00942)

Name of this reaction: (3R,4R)-4'-methoxyisoflavan-2',4,7-triol:NADP+ 4-oxidoreductase
KEGG reaction R07737

Enzymes
- (3R)-2'-hydroxyisoflavanone reductase (EC 1.1.1.348)

Orthologs
- vestitone reductase (VR, K13265)

Comment
- vestitione reductase

Cross-references
- RHEA: 35406
